(Gal)3 (GlcNAc)5 (Man)3 (Neu5Ac)3
KEGG glycan G05333

[Properties]
* Mass: 2880.6
* Composition: (Gal)3 (GlcNAc)5 (Man)3 (Neu5Ac)3

[Cross-references]
* CCSD
* GlyTouCan: G44639PM
* JCGGDB: JCGG-STR011589
